Increased, Blood viscosity leads to Increased, Cardiac stress
Key event relationship 3291, AOP-Wiki
Upstream event: Increased, Blood viscosity
Downstream event: Increased, Cardiac stress

Taxa (evidence): fish (high)
Life stages: All life stages (high)
Sex: Unspecific (high)

Part of:
- Decreased Sodium/Potassium ATPase activity leads to Heart failure (AOP 539)

Description:
Increased blood viscosity results in increased cardiac stress because of increased resistance to flow, increasing cardiac workload to circulate blood.

Evidence collection:
This Key Event Relationship was developed as part of an Environmental Protection Agency effort to represent putative AOPs from peer-reviewed literature which were heretofore unrepresented in the AOP-Wiki. Brix et al. (2022) focused on identifying Adverse Outcome Pathways associated with chronic copper exposure in aquatic vertebrates through review of existing literature, and provided initial network analysis.
Cited empirical studies are focused on blood viscosity and cardiac stress in freshwater fish, in support of development of AOP 539 for Brix et al. (2022) content.
Authors of KER 3291 did a further evaluation of published peer-reviewed literature to provide additional evidence in support of the key event relationship.

Biological plausibility:
The relationship between blood viscosity and cardiac stress has been studied in the context of osmoregulation and stressors that affect ion concentrations, fluid movement across membranes, and related changes to fluid volume and resulting blood viscosity. Due to fluid dynamics there is a well-established relationship between viscosity and resistance to flow, with corresponding increases in cardiac stress when attempting to move more viscous blood.

Empirical evidence:
Species | Duration | Dose | Increased blood viscosity? | Increased cardiac stress? | Summary | Citation
Rainbow trout (Salmo gairdneri) | 3 days | low pH 4.31 | yes | yes | Adult trout showed statistically significant increased blood viscosity and hematocrit and resulting cardiac stress with statistically significant increased heart rate, dorsal aortic blood pressure. | Milligan and Wood (1982)
Rainbow trout (Oncorhynchus mykiss) | 24 hours | 4.9 umol/L copper | yes | yes | Adult trout showed increased blood viscosity with statistically significant increased hematocrit and resulting cardiac stress with statistically significant increased heart rate, dorsal aortic blood pressure. | Wilson and Taylor (1993)
Rainbow trout (Oncorhynchus mykiss) | 60 hours | 20,40,80 ug/L aluminum chloride, low pH 5.1. | yes | yes | Rainbow trout showed dose dependent increased blood viscosity with statistically significant increased hematocrit at low pH and 80 ug/L and up to 60% increased blood viscosity and resulting cardiac stress with statistically significant increased heart rate and decreased stroke volume. | Dussault et al. (2001)

Taxonomic applicability:
Life Stage: Applies to all life stages; not specific to any life stage.
Sex: Applies to both males and females; not sex-specific.
Taxonomic: Freshwater true chordates, with evidence primarily from fish.

References:
Brix, K.V., De Boeck, G., Baken, S., and Fort, D.J. 2022. Adverse Outcome Pathways for Chronic Copper Toxicity to Fish and Amphibians. Environmental Toxicology and Chemistry 41(12): 2911-2927.
Dussault, E.B., Playle, R.C., Dixon, D.G., McKinley, R.S. 2001. Effects of sublethal, acidic aluminum exposure on blood ions and metabolites, cardiac output, heart rate, and stroke volume of rainbow trout, Oncorhynchus mykiss. Fish Physiology and Biochemistry 25: 347–357.
Milligan, C.L. and Wood, C.M. 1982. Disturbances in haematology, fluid volume distribution and circulatory function associated with low environmental pH in the rainbow trout, Salmo gairdneri. Journal of Experimental Biology 99: 397-415.
Wilson, R.W. and Taylor, E.W. 1993. The physiological responses of freshwater rainbow trout, Oncorhynchus mykiss, during acutely lethal copper exposure. Journal of Comparative Physiology B 163:38-47.
NOTE: Italics indicate edits from John Frisch September 2024